4-Aminobenzoic Acid
Homo sapiens, Comparative Toxicogenomics Database, MeSH D010129

4-Aminobenzoic Acid affects the expression of mRNA:
- CREB1, NFKB1, TNF (PMID 20385217)

Interactions in context:
- Dehydroepiandrosterone Sulfate inhibits the reaction [NAT1 protein results in increased acetylation of 4-Aminobenzoic Acid] (PMID 11470991)
- Dehydroepiandrosterone Sulfate promotes the reaction [NAT1 protein results in increased acetylation of 4-Aminobenzoic Acid] (PMID 11470991)
- NAT1 protein affects the acetylation of 4-Aminobenzoic Acid (PMID 29043425)
- NAT1 protein results in increased acetylation of 4-Aminobenzoic Acid (PMID 11470991, 15627487, 15880531)
- NAT1 protein results in increased metabolism of 4-Aminobenzoic Acid (PMID 30358977)
- Pentachlorophenol inhibits the reaction [NAT1 protein results in increased acetylation of 4-Aminobenzoic Acid] (PMID 11470991)
- 4-Aminobenzoic Acid promotes the reaction [SLC22A7 protein results in increased export of Orotic Acid] (PMID 22981274)
